Bifunctional 3'-phosphoadenosine 5'-phosphosulfate synthase 2 (gene PAPSS2, UniProt O95340, HMDBP00353, locus 10q24); also called 3'-phosphoadenosine-5'-phosphosulfate synthase, APS kinase, ATP-sulfurylase, Adenosine-5'-phosphosulfate 3'-phosphotransferase, Adenylyl-sulfate kinase, Adenylylsulfate 3'-phosphotransferase, PAPS synthase 2, PAPSS 2, SAT, SK 2, SK2, Sulfate adenylate transferase, Sulfate adenylyltransferase, Sulfurylase kinase 2

Organism: Homo sapiens
Type: enzyme
EC: 2.7.7.4, 2.7.1.25
General function: Involved in ATP binding
Specific function: Bifunctional enzyme with both ATP sulfurylase and APS kinase activity, which mediates two steps in the sulfate activation pathway. The first step is the transfer of a sulfate group to ATP to yield adenosine 5'-phosphosulfate (APS), and the second step is the transfer of a phosphate group from ATP to APS yielding 3'-phosphoadenylylsulfate (PAPS: activated sulfate donor used by sulfotransferase). In mammals, PAPS is the sole source of sulfate; APS appears to be only an intermediate in the sulfate-activation pathway. May have a important role in skeletogenesis during postnatal growth (By similarity).
Domains: APS_kinase (PF01583), ATP-sulfurylase (PF01747)

Reactions
reaction R00529 (experimental data)
reaction R00509 (experimental data)
reaction R04928 (experimental data)
reaction R04929 (experimental data)

Pathways
Purine metabolism (map00230); Selenocompound metabolism (map00450); sulfate assimilation; Sulfite oxidase deficiency (SMP00532); Sulfur metabolism (map00920); Sulfur metabolism (map00920)

Associated metabolites
Selenocystathionine; Adenylylselenate; Sulfate; Adenosine phosphosulfate; Phosphoadenosine phosphosulfate; Pyrophosphate; Adenosine triphosphate; ADP; Phosphate; 3-Phosphoadenylylselenate

Gene Ontology
Biological process: xenobiotic metabolic process; bone development; blood coagulation; skeletal system development; 3'-phosphoadenosine 5'-phosphosulfate biosynthetic process; sulfate assimilation
Cellular component: cytosol
Function: catalytic activity; transferase activity; transferase activity, transferring phosphorus-containing groups; kinase activity; nucleoside binding; purine nucleoside binding; adenyl nucleotide binding; adenyl ribonucleotide binding; atp binding; binding; sulfate adenylyltransferase (atp) activity; sulfate adenylyltransferase activity; adenylyltransferase activity; nucleotidyltransferase activity
Molecular function: sulfate adenylyltransferase (ATP) activity; adenylylsulfate kinase activity; ATP binding
Process: sulfur metabolic process; cellular metabolic process; sulfate assimilation; metabolic process

References
PMID 15489334, PMID 10679223, PMID 9771708, PMID 10559207, PMID 9714015, PMID 19474428, PMID 11773860